MNXR195762: 2-(hydroxymethyl)-3-(acetamidomethylene)succinate hydrolase

Reaction: 2-(acetamidomethylene)-3-(hydroxymethyl)succinate (MNXM1371405) + H(+) (MNXM1) + 2 H2O (WATER) = CO2 (MNXM13) + acetate (MNXM26) + 2-(hydroxymethyl)-4-oxobutanoate (MNXM4277) + NH4(+) (MNXM729302)
Mass and charge balanced.
EC numbers: 3.5.1.66 (2-(hydroxymethyl)-3-(acetamidomethylene)succinate hydrolase)

The same reaction in each source database:
- Rhea 17677: 2-(acetamidomethylene)-3-(hydroxymethyl)succinate + 2 H2O + H(+) = 2-(hydroxymethyl)-4-oxobutanoate + acetate + NH4(+) + CO2
